EC 1.14.13.9: kynurenine 3-monooxygenase (BRENDA) (part 7 of 7)

Protein in Pseudomonas fluorescens 17400: studied in [Crozier 2007]
Natural substrates and products in Pseudomonas fluorescens 17400: kynurenine + NADPH + O2 => 3-hydroxy-kynurenine + NADP+ + H2O (the reaction is central to the tryptophan degradative pathway, overview, and takes place within microglial cells defining cellular concentrations of the N-methyl-D-aspatate receptor agonist quinolinate and antagonist kynurenate; product: the product acts as apoptotic signal) [Crozier 2007]
Substrates and products in Pseudomonas fluorescens 17400: kynurenine + NADPH + O2 => 3-hydroxy-kynurenine + NADP+ + H2O (enzyme activity depends on the reduction state of the enzyme) [Crozier 2007]

Protein in Macaca mulatta: male rhesus macaques [Saito 1993]
Source tissue in Macaca mulatta: brain [Saito 1993]

Protein in Mus musculus R6/2: Kmo (Q91WN4) [Kimura 2021]
Natural substrates and products in Mus musculus R6/2: L-kynurenine + NADPH + H+ + O2 -> 3-hydroxy-L-kynurenine + NADP+ + H2O [Kimura 2021]

Protein in Mus musculus C57BL/6N x C57BL/6J: Kmo (Q91WN4) [Zheng 2019]
Natural substrates and products in Mus musculus C57BL/6N x C57BL/6J: L-kynurenine + NADPH + H+ + O2 -> 3-hydroxy-L-kynurenine + NADP+ + H2O [Zheng 2019]

Protein in Botrytis cinerea BC22: studied in [Zhang 2018]
Natural substrates and products in Botrytis cinerea BC22: L-kynurenine + NADPH + H+ + O2 -> 3-hydroxy-L-kynurenine + NADP+ + H2O [Zhang 2018]

Protein in Drosophila melanogaster Canton S: cn (A1Z746) [Maddison 2020]
Natural substrates and products in Drosophila melanogaster Canton S: L-kynurenine + NADPH + H+ + O2 -> 3-hydroxy-L-kynurenine + NADP+ + H2O [Maddison 2020]

Protein in Bombyx mori C108: studied in [Quan 2007a]

References:
[Saito 1993] Saito, K.; Quearry, B.J.; Saito, M.; Nowak, T.S.Jr.; Markey S.P.; Heyes, M.P. Kynurenine 3-hydroxylase in brain: species activity differences and effect of gerbil cerebral ischemia (1993), Arch. Biochem. Biophys., 307, 104-109.
[Crozier 2007] Crozier, K.R.; Moran, G.R. Heterologous expression and purification of kynurenine-3-monooxygenase from Pseudomonas fluorescens strain 17400 (2007), Protein Expr. Purif., 51, 324-333.
[Quan 2007a] Quan, G.; Kobayashi, I.; Kojima, K.; Uchino, K.; Kanda, T.; Sezutsu, H.; Shimada, T.; Tamura, T. Rescue of white egg 1 mutant by introduction of the wild-type Bombyx kynurenine 3-monooxygenase gene (2007), Insect Sci., 14, 85-92.
[Kimura 2021] Kimura, H.; Suda, H.; Kassai, M.; Endo, M.; Deai, Y.; Yahata, M.; Miyajima, M.; Isobe, Y. N-(6-phenylpyridazin-3-yl)benzenesulfonamides as highly potent, brain-permeable, and orally active kynurenine monooxygenase inhibitors (2021), Bioorg. Med. Chem. Lett., 33, 127753 .
[Zheng 2019] Zheng, X.; Zhang, A.; Binnie, M.; McGuire, K.; Webster, S.P.; Hughes, J.; Howie, S.E.M.; Mole, D.J. Kynurenine 3-monooxygenase is a critical regulator of renal ischemia-reperfusion injury (2019), Exp. Mol. Med., 51, 1-14 .
[Zhang 2018] Zhang, K.; Yuan, X.; Zang, J.; Wang, M.; Zhao, F.; Li, P.; Cao, H.; Han, J.; Xing, J.; Dong, J. The kynurenine 3-monooxygenase encoding gene, BcKMO, is involved in the growth, development, and pathogenicity of Botrytis cinerea (2018), Front. Microbiol., 9, 1039 .
[Maddison 2020] Maddison, D.C.; Alfonso-Nunez, M.; Swaih, A.M.; Breda, C.; Campesan, S.; Allcock, N.; Straatman-Iwanowska, A.; Kyriacou, C.P.; Giorgini, F. A novel role for kynurenine 3-monooxygenase in mitochondrial dynamics (2020), PLoS Genet., 16, e1009129 .